Intracellular trafficking path for SORLA
Sorting receptor SORLA: cellular mechanisms and implications for disease. Vanessa Schmidt, et al. Cell Mol Life Sci. 2017;74(8):1475-1483. PMC5357279, F2

Intracellular trafficking path for SORLA. Nascent SORLA is an inactive pro-receptor (pro-SORLA) that is activated by proteolytic removal of an amino-terminal pro-peptide in the TGN, resulting in transfer of the active receptor (SORLA) through the constitutive secretory pathway to the cell surface. Some receptor molecules at the cell surface are subjected to ectodomain shedding, resulting in release of the extracellular receptor domain. Ectodomain shedding disrupts the ability of SORLA to act as a sorting receptor, but may serve to produce a soluble receptor fragment termed soluble (s)SORLA that acts as a signaling molecule. Still, most SORLA molecules at the cell surface remain intact and undergo clathrin-dependent endocytosis facilitated by the clathrin adaptor protein (AP) 2. The bulk of internalized receptors move from endosomes back to the TGN to continuously shuttle between TGN and endosomal compartments thereafter. Adaptors GGA1 and GGA2 guide anterograde movement of SORLA from the TGN to endosomes, whereas PACS1 and the retromer complex facilitate retrograde sorting from endosomes back to the Golgi. AP1 may be involved in bi-directional sorting. As alternative routes, SORLA may sort from endosomes to the cell surface (aided by adaptor SNX27) or to lysosomes (aided by GGA3). Figure adapted from []. AP, adaptor protein; GGA, Golgi-localizing, γ-adaptin ear homology domain, ARF-interacting protein; PACS1, phosphofurin acidic cluster sorting protein 1; SNX27, sorting nexin family member 27

Candidate Homo sapiens genes, from OCR of the figure and alias matching: SNX27, GGA1, GGA2, PACS1, GGA3
